Organism: Homo sapiens
Source: miRTarBase
Content: experimentally tested microRNA to target interactions; genes are those of the organism named

Weak evidence from HITS-CLIP, PMID 19536157 (12):
LSAMP, FXR1, NPTX2, NUDT7, YWHAH-AS1, PPIP5K2, C8A, POLL, VPS53, UFL1, STAC, C3orf18

Weak evidence from HITS-CLIP, PMID 23313552 (4):
- BRWD1 (bromodomain and WD repeat domain containing 1)
- GFPT1 (glutamine--fructose-6-phosphate transaminase 1)
- L1CAM (L1 cell adhesion molecule)
- SPPL3 (signal peptide peptidase like 3)

Weak evidence from HITS-CLIP, PMID 23824327 (37):
- SKAP2 (src kinase associated phosphoprotein 2)
- FAM181B (family with sequence similarity 181 member B)
- TRIM44 (TRIM family member 44)
- CST3 (cystatin C)
- GRIN2B (glutamate ionotropic receptor NMDA type subunit 2B)
- ACAP2 (ArfGAP with coiled-coil, ankyrin repeat and PH domains 2)
- RAB30 (RAB30, member RAS oncogene family)
- FBXO44 (F-box protein 44)
- TEX9 (testis expressed 9)
- MAP3K1 (mitogen-activated protein kinase kinase kinase 1)
- RNF24 (ring finger protein 24)
- TPD52L3 (TPD52 like 3)
- ZNF74 (zinc finger protein 74)
- FNBP1L (formin binding protein 1 like)
- HERPUD2 (HERPUD family member 2)
- RCAN3 (regulator of calcineurin 3)
- CAMK2N1 (calcium/calmodulin dependent protein kinase II inhibitor 1)
- WNK3 (WNK lysine deficient protein kinase 3)
- PLA2G4E (phospholipase A2 group IVE)
- RUSC2 (RUN and SH3 domain containing 2)
- BMPR1A (bone morphogenetic protein receptor type 1A)
- PRSS21 (serine protease 21)
- INTS7 (integrator complex subunit 7)
- FOXN3 (forkhead box N3)
- FPR1 (formyl peptide receptor 1)
- TRIM63 (tripartite motif containing 63)
- KLHL14 (kelch like family member 14)
- ETV3 (ETS variant transcription factor 3)
- PRP4K (pre-mRNA processing factor kinase PRP4K)
- KIF1B (kinesin family member 1B)
- TMEM167A (transmembrane protein 167A)
- CPXM2 (carboxypeptidase X, M14 family member 2)
- TRIM10 (tripartite motif containing 10)
- DNAAF10 (dynein axonemal assembly factor 10)
- RAB1A (RAB1A, member RAS oncogene family)
- PAQR3 (progestin and adipoQ receptor family member 3)
- NDUFA9 (NADH:ubiquinone oxidoreductase subunit A9)

Weak evidence from HITS-CLIP, PMID 27418678 (7):
CCDC170, LIN52, LRRC40, POLR3A, RAI1, REEP1, TMEM213

Weak evidence from PAR-CLIP, PMID 20371350 (7):
- IKZF4 (IKAROS family zinc finger 4)
- SLC25A44 (solute carrier family 25 member 44)
- PTP4A1 (protein tyrosine phosphatase 4A1)
- PGBD4 (piggyBac transposable element derived 4)
- NSD2 (nuclear receptor binding SET domain protein 2)
- ARHGAP12 (Rho GTPase activating protein 12)
- ZNF480 (zinc finger protein 480)

Weak evidence from PAR-CLIP, PMID 21572407 (8):
PPP1R3B TWF1 UBE2Z KANSL1 SH3GLB1 SERP1 CFL2 HOXA10

Weak evidence from PAR-CLIP, PMID 22012620 (7):
- ADD2 (adducin 2)
- CASP16P (caspase 16, pseudogene)
- FNBP1 (formin binding protein 1)
- HACD3 (3-hydroxyacyl-CoA dehydratase 3)
- IYD (iodotyrosine deiodinase)
- MALT1 (MALT1 paracaspase)
- ZNF431 (zinc finger protein 431)

Weak evidence from PAR-CLIP, PMID 22100165 (11):
- ZBTB20 (zinc finger and BTB domain containing 20)
- ZSCAN16 (zinc finger and SCAN domain containing 16)
- STK17A (serine/threonine kinase 17a)
- FAM241A (family with sequence similarity 241 member A)
- PIP5K1A (phosphatidylinositol-4-phosphate 5-kinase type 1 alpha)
- PEX2 (peroxisomal biogenesis factor 2)
- ZNF90 (zinc finger protein 90)
- WNT5A (Wnt family member 5A)
- TSC22D2 (TSC22 domain family member 2)
- ZDHHC2 (zDHHC palmitoyltransferase 2)
- LSM8 (LSM8 homolog, U6 small nuclear RNA associated)

Weak evidence from PAR-CLIP, PMID 22291592 (1):
- SLC1A5 (solute carrier family 1 member 5)

Weak evidence from PAR-CLIP, PMID 23446348 (6):
CAMSAP1, OSBPL3, ZNF579, TRIQK, RAP2A, ZSCAN25

Weak evidence from PAR-CLIP, PMID 23592263 (9):
GLUD1, BCL2L11, FAM199X, UQCRH, PLAGL2, KIAA0513, NUCB1, LPP, ATP5MC3

Weak evidence from PAR-CLIP, PMID 24398324 (1):
- BTG2 (BTG anti-proliferation factor 2)

Weak evidence from PAR-CLIP, PMID 26701625 (1):
- NFAT5 (nuclear factor of activated T cells 5)

Weak evidence from PAR-CLIP, PMID 27292025 (4):
CTDSP2 SLC10A3 AFG2A GCFC2

microRNA: hsa-miR-4762-3p
